NPBWR1 (Homo sapiens): relations recorded in Comparative Toxicogenomics Database
Pathway Commons computed the links between genes from records about chemicals. Many just mean that two genes share a chemical or a treatment in the cited papers.

NPBWR1 is affected by S-(1,2-dichlorovinyl)-L-cysteine [PMID 35811015]; arsenite(3-) [PMID 23974009]; atrazine [PMID 22378314]; benzo[a]pyrene [PMID 27901495]; bisphenol A [PMID 31601247]; endocannabinoid [PMID 30102254]; fulvestrant [PMID 31601247]; iron dichloride [PMID 35984750]; quercitrin [PMID 25193878]; valproic acid [PMID 29154799].
NPBWR1 is in a complex with NPW.